Relations of Homo sapiens ATG10 in Comparative Toxicogenomics Database, through Pathway Commons
Pathway Commons computed the links between genes from records about chemicals. Many just mean that two genes share a chemical or a treatment in the cited papers.

ATG10 has its expression controlled by NOG [PMID 27188386]; TGFB1; TNF [PMID 33609687].
ATG10 is affected by (-)-epigallocatechin 3-gallate [PMID 22079256]; 17beta-estradiol [PMID 31614463]; 4,4'-sulfonyldiphenol [PMID 31601247]; Arsenic [PMID 25304211, 33736254]; Sinomenine [PMID 37436133]; aflatoxin B1 [PMID 19770486, 20106945, 21641981]; aristolochic acid A [PMID 33212167]; arsenite(3-) [PMID 34929507]; benzo[a]pyrene [PMID 19770486, 20064835, 20106945, 21632981, 21715664, 22316170]; bisphenol A [PMID 31601247]; buprofezin [PMID 36287832]; butanal [PMID 26079696]; chromium(6+) [PMID 30690063]; copper(II) sulfate [PMID 19549813]; cyclosporin A [PMID 20106945]; dorsomorphin [PMID 27188386]; formaldehyde [PMID 23649840]; fulvestrant [PMID 31601247]; hexadecanoic acid [PMID 33736254]; hydralazine [PMID 17183730]; irinotecan [PMID 15956246]; methylmercury chloride [PMID 28001369]; p-chloromercuribenzoic acid [PMID 26272509, 27188386]; pentanal [PMID 26079696]; permethrin [PMID 37047231].
ATG10 is affected by potassium chromate [PMID 22079256, 22714537]; sodium arsenite [PMID 29319823, 34032870]; thimerosal [PMID 27188386]; trovafloxacin [PMID 33609687]; valproic acid [PMID 17183730, 23179753, 24383497, 25979313, 28001369].